whiB1 regulon
Mycobacterium tuberculosis H37Rv, Abasy Atlas

Regulator gene: transcriptional regulator WhiB1

Targets (22):
- rpsO, 30S ribosomal protein S15: weak evidence
- rpsL, 30S ribosomal protein S12: weak evidence
- rpsJ, 30S ribosomal protein S10: weak evidence
- rplN, 50S ribosomal protein L14: weak evidence
- PE_PGRS7, PE-PGRS family protein PE_PGRS7: weak evidence
- mutT4, mutator protein MutT: weak evidence
- vapB10, antitoxin VapB10: weak evidence
- vapC10, ribonuclease VapC10: weak evidence
- Rv1374c, hypothetical protein: weak evidence
- Rv0756c, hypothetical protein: weak evidence
- pnp, bifunctional guanosine pentaphosphate synthetase/polyribonucleotide nucleotidyltransferase: weak evidence
- fbiC, FO synthase: weak evidence
- infA, translation initiation factor IF-1: weak evidence
- Rv0842, integral membrane protein: weak evidence
- rpoB, DNA-directed RNA polymerase subunit beta: weak evidence
- Rv2275, cyclo(L-tyrosyl-L-tyrosyl) synthase: weak evidence
- Rv3463, hypothetical protein: weak evidence
- mazF8, toxin MazF8: weak evidence
- hemC, porphobilinogen deaminase: weak evidence
- hemD, uroporphyrin-III C-methyltransferase: weak evidence
- fadA3, beta-ketoacyl CoA thiolase FadA: weak evidence
- Rv0579, hypothetical protein: weak evidence
